2-amino-6-(2-(cyclopropylmethoxy)-6-hydroxyphenyl)-4-piperidin-4-yl nicotinonitrile
organism not stated, Comparative Toxicogenomics Database, MeSH C501280

2-amino-6-(2-(cyclopropylmethoxy)-6-hydroxyphenyl)-4-piperidin-4-yl nicotinonitrile results in decreased activity of protein:
- CHUK, IKBKB (PMID 15756023)
